Caption: Ingenuity pathway analysis of genes/molecules linked to the atherosclerosis signaling pathway regulated by quercetin.
Paper: Antiatherogenic Effects of Quercetin in the THP-1 Macrophage Model In Vitro, With Insights Into Its Signaling Mechanisms Using In Silico Analysis. Etimad A. Huwait, et al. Front Pharmacol. 2021;12:698138. PMC8353397, F8
Pathway figure: Antiatherogenic Effects of Quercetin in the THP-1 Macrophage Model In Vitro, With Insights Into Its Signaling Mechanisms Using In Silico Analysis
